MNXR184362: reaction in the MetaNetX namespace

Reaction: N(1),N(5),N(10)-tris[(E)-caffeoyl]spermidine (MNXM1370654) + 3 Flavin (MNXM729101) + 3 H2O (WATER) = N(1),N(5),N(10)-tris[(E)-p-coumaroyl]spermidine (MNXM1372237) + 3 Reduced flavin (MNXM728242) + 3 O2 (MNXM735438)
Not balanced or not checked.
Compounds:
- N(1),N(5),N(10)-tris[(E)-caffeoyl]spermidine (MNXM1370654; chebi:232324), C34H37N3O9, charge 0, SMILES O=C(/C=C/C1=CC(O)=C(O)C=C1)NCCCCN(CCCNC(=O)/C=C/C1=CC(O)=C(O)C=C1)C(=O)/C=C/C1=CC=C(O)C(O)=C1
- Flavin (MNXM729101; seedM:cpd11630), C12H9N4O2*, charge 0, SMILES [*]N1C2=CC(C)=C(C)C=C2N=C2C(=O)NC(=O)N=C21
- H2O (WATER; mnx:WATER), H2O, charge 0, SMILES [H]O[H]
- N(1),N(5),N(10)-tris[(E)-p-coumaroyl]spermidine (MNXM1372237; chebi:232336), C34H37N3O6, charge 0, SMILES O=C(/C=C/C1=CC=C(O)C=C1)NCCCCN(CCCNC(=O)/C=C/C1=CC=C(O)C=C1)C(=O)/C=C/C1=CC=C(O)C=C1
- Reduced flavin (MNXM728242; seedM:cpd21035), C12H11N4O2*, charge 0, SMILES [*]N1C2=CC(C)=C(C)C=C2NC2C(=O)NC(=O)N=C21
- O2 (MNXM735438; chebi:15379), O2, charge 0, SMILES O=O

The same reaction in each source database:
- ModelSEED rxn42005: 3 O2 + N1,N5,N10-Tricoumaroyl spermidine + 3 Reduced flavin = 3 H2O + 3 H+ + 3 Flavin + N1,N5,N10-Tricaffeoyl spermidine
